FMN regulon
Haemophilus influenzae Rd KW20, RegPrecise 3

Biological process: Riboflavin biosynthesis
Effector: Flavin mononucleotide
Regulator family: RF00050
Regulog: FMN - Pasteurellales
Regulator type: RNA regulatory element
Size: 1 genes in 1 operons
Method: comparative genomics reconstruction; positions are relative to the first gene's start codon

Regulated operons:
Operon ribB
  Element: CGCATTCTCAGGGCA... at -265 (score 114.1)
  ribB (HI0764): 3,4-dihydroxy-2-butanone 4-phosphate synthase
